EC 2.7.11.1: non-specific serine/threonine protein kinase (BRENDA) (part 5 of 28)
Activators (+) in Homo sapiens: pervanadate (activation of Akt is associated with tyrosine phosphorylation of Akt) [Conus 2002]; serum (activation of Akt is associated with tyrosine phosphorylation of Akt) [Conus 2002]; activation of serum-regulated and glucocorticoid-regulated protein kinase by agonists that activate phosphatidylinositide 3-kinase is mediated by 3-phosphoinositide-dependent protein kinase-1 and PDK2 [Kobayashi 1999a]; activation of SGK by IGF-1 or hydrogen peroxide is initiated by a PtdIns(3,4, 5)P3-dependent activation of PDK2, which phosphorylates Ser422. This is followed by the PtdIns(3,4,5)P3-independent phosphorylation at Thr256 that activates SGK, and is catalysed by PDK1 [Kobayashi 1999b]; Insulin (activated endogenous protein kinase B alpha12fold in L6 myotubes, while after transfection into 293 cells PKBalpha is activated 20fold and 50fold in response to insulin and IGF-1 respectively. In both cells, the activation of PKBalpha is accompanied by its phosphorylation at Thr308 and Ser473) [Alessi 1996]; PKBalpha becomes phosphorylated and activated in insulin/IGF-1-stimulated cells by an upstream kinase(s) [Alessi 1996]; activated in response to ionizing radiation [Brown 1999]; Chk2 is rapidly phosphorylated and activated in response to replication blocks and DNA damage, the response to DNA damage occurrs in an ataxia telangiectasia mutated ATM-dependent manner [Matsuoka 1998]; 5'-AMP (activates) [Stapleton 1996]; 5'-AMP (stimulates) [Beri 1994]; activation loop structure [Aoki 2004]; kenpaullone (slight activation of S6K1) [Bain 2003]; insulin stimulates GSK3 phosphorylation at Ser21 and Ser9 by PKB protein kinase [Biondi 2003]; PDK1 interacting fragment PIF (required for activity of PDK1) [Biondi 2003]; phosphatidylinositol 3,4,5-trisphosphate (required by PDK1 for phosphorylation and activation of PKB) [Biondi 2003]; arachidonic acid (activates in vitro, binds at the autoinhibitory site at the C-terminal C2-domain) [Mukai 2003]; cardiolipin (activates isozyme PKNalpha) [Mukai 2003]; linoleic acid [Mukai 2003]; lysophosphatidic acid (activates isozyme PKNalpha) [Mukai 2003]; lysophosphatidylinositol (activates isozyme PKNalpha) [Mukai 2003]; no activation by calcium/phosphatidylserine/diolein, phosphorylation of PKN is required for full activation [Mukai 2003]; phosphatidylinositol 3,4,5-trisphosphate (activates isozyme PKNalpha) [Mukai 2003]; phosphatidylinositol 4,5-bisphosphate (activates isozyme PKNalpha) [Mukai 2003]; RhoA (small GTPase, binds to the ACC domain and activates isozymes PKNalpha and PRK2/PKNgamma/PAK-2) [Mukai 2003]
Activators (+) in Homo sapiens: NDR1 is activated by phosphorylation at S281, T444, and T74 [Tamaskovic 2003]; FRAT-2 (i.e. frequently rearranged in advanced T-cell lymphoma protein 2, activates phosphorylation of primed sites of tau protein about 8fold, no effect on unprimed site phosphorylation) [Stoothoff 2005]; forskolin has no effect on GSK-3 [Zhang 2006]; gastrin (bind to the cysteine-rich domain C1b, activates, triggers nuclear accumulation of PPKD2 in AGS-B cancer cells) [Auer 2005]; PKD2 is activated via G protein-coupled receptors [Auer 2005]; Phorbol esters (bind to the cysteine-rich domain C1b) [Auer 2005]; expression of the intestinal inflammation-associated colonic epithelial SPAK isozyme is upregulated by the pro-inflammatory cytokine IFN-gamma, but not by TGF-beta and TNF-alpha, overview [Yan 2007]; fatty acids (activate PKN1) [Haraga 2006]; Rho (activates PKN1) [Haraga 2006]; Insulin (in healthy patients insulin strongly stimulates Akt phosphorylation, both on Ser473 and Thr308 residues. Muscle cells from diabetic patients display an impaired Akt1-Thr308 phosphorylation) [Cozzone 2008]; Insulin (in healthy patients insulin strongly stimulates Akt phosphorylation, both on Ser473 and Thr308 residues. Muscle cells from diabetic patients display an impaired Akt2-Ser473 phosphorylation) [Cozzone 2008]; Insulin (in healthy patients insulin strongly stimulates Akt phosphorylation, both on Ser473 and Thr308 residues. Muscle cells from diabetic patients display an impaired Akt3-Ser473 phosphorylation) [Cozzone 2008]; Insulin (in healthy patients insulin strongly stimulates Akt phosphorylation, both on Ser473 and Thr308 residues. Muscle cells from diabetic patients display defective insulin action and a drastic reduction of insulin stimulated activity of all Akt isoforms) [Cozzone 2008]; H2O2 (strong inducer of PKD1 activation) [Eiseler 2009]; pyrvinium (an FDA-approved anthelmintic drug, a very potent allosteric activator of CKalpha that inhibits the Wnt/beta-catenin pathway by increasing phosphorylation and degradation of beta-catenin, along with other key substrates. it is specific for CK1alpha versus other forms of CK1) [Cheong 2011]; The pseudokinase sterile-20-related adaptor (STRAD) enhances the cytosolic localization of LKB1 and its catalytic activity by acting as an adaptor between exportins (CRM1 and exportin7) and LKB1 [Calamaras 2012]; p110alpha-mediated phosphorylation of AMPKa at S485/491 is Akt-dependent [Matheny 2016]; cytokine (physiological concentrations of cytokine in the picomolar range were sufficient for activating the protein kinase activity of PI3K leading to Ser585 phosphorylation and hemopoietic cell survival but did not activate PI3K lipid kinase signaling or promote proliferation) [Thomas 2013]
Activators (+) in Homo sapiens: H2O2 [Fukasawa 2015b]; STK38 activity is stimulated by oxidative stresses such as hydrogen peroxide and X-ray irradiation [Fukasawa 2015b]; ATR is activated upon range spectrum of DNA damage agents involving UV light, alkylating agents, chemical inhibitors of DNA replication machinery as well as other pathological conditions that cause DNA single-strand breaks [Rozpedek 2019]; the enzyme (ATM) is activated in response to DNA double-strand breaks especially caused via gamma irradiation [Rozpedek 2019]; activation by its dedicated regulator protein DBF4 [Dick 2020]
Inhibitors (-) in Homo sapiens: Ro 31-8220 [Masure 1999]; staurosporine [Masure 1999, Anand 2009]; CKI-7 [Fish 1995]; AMP-PNP (ATP analogue adenosine 5'-(beta,gamma-imino)triphosphate) [Aoki 2004]; alsterpaullone (inhibition of AMPK, GSK3beta, S6K1, PKBalpha, PDK1, MAPKAP-K2) [Bain 2003]; indirubin-3'-monoxime (inhibition of AMPK, GSK3beta, S6K1, PKBalpha, PDK1, MAPKAP-K2) [Bain 2003]; kenpaullone (slight inhibition of AMPK, GSK3beta, PKBalpha, PDK1) [Bain 2003]; no inhibition of most serine/threonine kinases by roscovitine [Bain 2003]; purvalanol (inhibition of AMPK, slight inhibition of GSK3beta and S6K1, PKBalpha) [Bain 2003]; roscovitine (slight inhibition of PKBalpha and MAPKAP-K2) [Bain 2003]; GSK3 phosphorylation and inhibition by PKB protein kinase at S21 and S9 [Biondi 2003]; 2-Aminopurine [Mottet 2005]; PKN possesses an autoinhibitory site at the C-terminal C2 domain, which also binds activating arachidonic acid [Mukai 2003]; phosphorylation of GSK3beta at S9 inhibits the enzyme [Cho 2003, Cho 2004, Stoothoff 2005]; lithium (after inhibition of GSK-3 in cortical neurons, the splicing factor SC35 is nuclearly redistributed and enriched in nuclear speckles and colocalizes with the kinase) [Hernandez 2004]; heparin (strongly inhibits casein kinase II) [Kenyon 2003]; the pleckstrin homology PH domain is a negative regulator of PKD2 [Auer 2005]; apigenin (a CKII-specific inhibitor) [Ahn 2006]; emodin (a CKII-specific inhibitor) [Ahn 2006]; (5-oxo-5,6-dihydroindolo[1,2-a]quinazolin-7-yl)acetic acid (i.e. IQA) [Pagano 2006, Duncan 2008]; 2-dimethylamino-4,5,6,7-tetrabromo-1H-benzimidazole (i.e DMAT) [Pagano 2006]; 3,8-dibromo-7-hydroxy-4-methyl-2H-chromen-2-one (i.e. DBC) [Pagano 2006]; 4,5,6,7-tetrabromo-1H-benzotriazole (i.e. TBB) [Pagano 2006, Duncan 2008]; 8-hydroxy-4-methyl-9-nitro-2H-benzo[g]chromen-2-one (i.e. NBC) [Pagano 2006]; ellagic acid [Pagano 2006, Duncan 2008]; 2-dimethylamino-4,5,6,7-tetrabromo-1H-benzimidazole (i.e. DMAT) [Duncan 2008]; 4,5,6,7-tetrabromobenzimidazole (i.e. TBBz or TBI) [Duncan 2008]; apigenin [Duncan 2008]; DRB [Duncan 2008]; emodin [Duncan 2008]; in vivo inhibition strategies in the mouse model, validation of CK2 targets identification of bona fide targets, overview [Duncan 2008]; TBCA [Duncan 2008]; enzastaurin (activation-related phosphorylation of Y216/Y276 is dramatically decreased following exposure to enzastaurin whereas the inhibitory phosphorylation of S21 is significantly up-regulated in glioma cells. GSK3 inhibition results in glioma cell death and reduced tumorigenicity) [Kotliarova 2008]
Inhibitors (-) in Homo sapiens: inhibition of GSK3 activity results in c-MYC activation, leading to the induction of Bax, Bim, DR4/DR5, and tumor necrosis factor-related apoptosis-inducing ligand expression and subsequent cytotoxicity. inhibition of GSK3 activity causes a dramatic decrease in intracellular nuclear factor-kappaB activity. Inhibition of GSK3 activity results in c-MYC-dependent glioma cell death through multiple mechanisms, all of which converge on the apoptotic pathways [Kotliarova 2008]; benzene 1,2,3,4-tetrakisphosphate [Mills 2008]; benzene 1,2,3,5-tetrakisphosphate [Mills 2008]; benzene 1,2,3-trisphosphate [Mills 2008]; benzene 1,2,4,5-tetrakisphosphate [Mills 2008]; benzene 1,2,4-trisphosphate [Mills 2008]; benzene 1,3,5-trisphosphate [Mills 2008]; biphenyl 2,3',4,5',6-pentakisphosphate [Mills 2008]; D-myo-Inositol 1,3,4,5-tetrakisphosphate [Mills 2008]; diC8-phosphatidylinositol 3,4,5-trisphosphate [Mills 2008]; enzastaurin (oral serine/threonine kinase inhibitor) [Oh 2008]; auoinhibitory domain of S6K1 [Ragan 2008]; FAALS (five amino-acid peptide inhibitor that is directed toward a noncatalytic binding pocket and which disrupts the cdk2/cyklin E complex) [Chen 2008]; LAALS (five amino-acid peptide inhibitor that is directed toward a noncatalytic binding pocket and which disrupts the cdk2/cyklin E complex) [Chen 2008]; TAACS (five amino-acid peptide inhibitor that is directed toward a noncatalytic binding pocket and which disrupts the cdk2/cyklin E complex) [Chen 2008]; TAALD (five amino-acid peptide inhibitor that is directed toward a noncatalytic binding pocket and which disrupts the cdk2/cyklin E complex) [Chen 2008]; TAALE (five amino-acid peptide inhibitor that is directed toward a noncatalytic binding pocket and which disrupts the cdk2/cyklin E complex) [Chen 2008]; (5Z)-5-(1H-pyrrolo[2,3-b]pyridin-3-ylmethylidene)-2-thioxoimidazolidin-4-one [Swords 2010]; (S)-2-(2-aminopyrimidiny-4-yl)-7-(2-fluoroethyl)-1,5,6,7-tetrahydropyrrolo[3,2-c]pyridinione [Swords 2010]; 2-(2-aminopyrimidin-4-yl)-1,5,6,7-tetrahydro-4H-pyrrolo[3,2-c]pyridin-4-one [Swords 2010]; 2-phenyl-5-(pyridin-4-yl)-1H-pyrrole-3-carboxamide [Swords 2010]; 6-(3-chlorophenyl)-4-(1H-indazol-5-yl)pyrimidin-2(1H)-one [Swords 2010]; 7,9-dimethyl-8-(prop-2-en-1-yl)pyrido[3',2':4,5]thieno[3,2-d]pyrimidin-4-amine [Swords 2010]; BMS-863233 [Swords 2010]; N-ethyl-3-[[4-(4-methylpiperazin-1-yl)benzoyl]amino]-3a,6a-dihydro-1H-thieno[3,2-c]pyrazole-5-carboxamide [Swords 2010]; N-[2-(4-fluorophenyl)ethyl]-5-[2-[(methylsulfonyl)amino]pyrimidin-4-yl]thiophene-2-carboxamide [Swords 2010]
Inhibitors (-) in Homo sapiens: P53 [Swords 2010]; PHA-767491 (nanomolar, ATP-competitive, Cdc7 inhibitor) [Swords 2010]; 3-{3-[4-(1-Methyl-1H-indol-3-yl)-2,5-dioxo-2,5-dihydro-1H-pyrrol-3-yl]-1H-indol-1-yl}propyl carbamimidothioate [Anand 2009]; JAK3 inhibitor VI [Anand 2009]; K252a [Anand 2009]; Su-11248 [Anand 2009]; 2-chloro-N-(4-(5-fluoro-2-(4-hydroxyphenylamino)pyrimidin-4-ylamino)phenyl)benzamide [Aliagas-Martin 2009]; 4-(2-(4-(2-(4-acetylpiperazin-1-yl)-2-oxoethyl)phenylamino)-5-fluoropyrimidin-4-ylamino)-N-(2-chlorophenyl)benzamide [Aliagas-Martin 2009]; 5-fluoro-N2,N4-bis(4-methoxyphenyl)pyrimidine-2,4-diamine [Aliagas-Martin 2009]; 5-fluoro-N2,N4-di(m-tolyl)pyrimidine-2,4-diamine [Aliagas-Martin 2009]; MLN8054 (Aurora A-selective inhibitor) [Aliagas-Martin 2009]; N-(2-chlorophenyl)-4-(2-(4-(2-(4-ethylpiperazin-1-yl)-2-oxoethyl)phenylamino)-5-fluoropyrimidin-4-ylamino)benzamide [Aliagas-Martin 2009]; N-(2-chlorophenyl)-4-(5-fluoro-2-(4-hydroxyphenylamino)pyrimidin-4-ylamino)benzamide [Aliagas-Martin 2009]; N-cyclopropyl-4-(5-fluoro-2-(4-hydroxyphenylamino)pyrimidin-4-ylamino)benzamide [Aliagas-Martin 2009]; Baicalin (one of the major compounds in the Chinese medical herb Scutellaria baicalensis, reduces enzyme expression and activity in badder cancer cells T24) [Lin C.; Tsai S.C.; Tseng M.T.; Peng S.F.; Kuo S.C.; Lin M.W.; Hsu Y.M.; Lee M.R.; Amagaya S.; Huang W.W.; Wu T.S.; Yang J.S. 2013]; 4-hydroxy-trans-2-nonenal (i.e. 4-HNE, binds to the enzyme at Lys197 and inhibits its activity by 69% by inhibiting its posttranslational phosphorylation. 4-HNE binding has no effect on the association of LKB1 with its adaptor proteins, sterile-20-related adaptor and mouse protein 25) [Calamaras 2012]; (Z)-5-(4-propoxybenzylidene) thiazolidine-2,4-dione (a Pim-2 inhibitor) [Asano 2011]; the p110alpha-mediated increase in AMPK S485/491 phosphorylation is eliminated in the presence of the Akt inhibitor MK2206 [Matheny 2016]; Ly-294002 [Watson 2016]; Wortmannin [Watson 2016]; idelalisib (5-fluoro-3-phenyl-2-[(1S)-1-(9H-purin-6-ylamino)propyl]quinazolin-4(3H)-one, a PI3Kdelta inhibitor used to treat hematological malignancies. The inhibitor idelalisib is selective, noncovalent, reversible, and ATP-competitive, The compound binds reversibly and noncovalently to the p110delta subunit of the kinase, analysis of binding interactions that confer the potency and selectivity of idelalisib, overview. Idelalisib is a propeller-shaped inhibitor) [Somoza 2015]; 4,5,6,7-tetrabromobenzotriazole [Mohl 2016a]
Inhibitors (-) in Homo sapiens: Ctl peptide [Thomas 2013]; LY294002 [Thomas 2013]; expression of the pleckstrin homology of Akt1 has no significant impact on the ability of picomolar concentrations of cytokine to promote hemopoietic cell survival [Thomas 2013]; PIK-75 (a p110alpha-selective PI3K inhibitor) [Thomas 2013]; SB203580 (slight inhibition of the protein kinase) [Thomas 2013]; YM024 (a p110alpha-selective PI3K inhibitor) [Thomas 2013]; CX-4945 (a CK2 inhibitor) [Enerbaeck 2015b]; 4,5,6,7-tetrabromobenzotriazole (an ATP/GTP-competitive inhibitor of CK2) [Mohl 2016b]; PF670462 (a CK1delta/epsilon kinase inhibitor) [Greer 2014b]; 1-(beta-D-2'-deoxyribofuranosyl)-4,5,6,7-tetrabromo-1H-benzimidazole (TDB, a cell-permeable selective inhibitor of CK2, inhibits the phosphorylation of OTUB1 at Ser16. In addition to CK2, TDB inhibits 3 other kinases, namely PIM1, CLK2 and DYRK1A, but none of these kinases phosphorylates OTUB1 in vitro) [Herhaus 2015b]; 6,7-dimethoxy-N-(5-phenyl-1H-pyrazol-3-yl)quinazolin-4-amine (elicits selective cytotoxic activity against the pancreas ductal adenocarcinoma (PANC-1) cell line) [Karthikeyan 2017]; harmine [Karthikeyan 2017]; N-[5-(4-fluorophenyl)-1H-pyrazol-3-yl]-6,7-dimethoxyquinazolin-4-amine [Karthikeyan 2017]; 1,1'-[(5-chloropyrimidine-2,4-diyl)bis[azanediyl(3-methoxy-4,1-phenylene)piperazine-4,1-diyl]]di(ethan-1-one) [Hawkinson 2017]; 1-(6-[[4-(2,3-dihydro-1H-indol-1-yl)-7H-pyrrolo[2,3-d]pyrimidin-2-yl]amino]-5-methoxy-2,3-dihydro-1H-indol-1-yl)-2-(dimethylamino)ethan-1-one [Hawkinson 2017]; 1-[3-methoxy-4-([6-[2-(propane-2-sulfonyl)anilino]-7H-purin-2-yl]amino)phenyl]piperidin-4-ol [Hawkinson 2017]; 2,3-difluoro-6-[(2-[2-methoxy-4-[4-(propan-2-yl)piperazin-1-yl]anilino]-7H-pyrrolo[2,3-d]pyrimidin-4-yl)amino]benzamide [Hawkinson 2017]; 2-([5-bromo-2-[2-methoxy-4-(4-methylpiperazin-1-yl)anilino]pyrimidin-4-yl]amino)-N-methylbenzene-1-sulfonamide [Hawkinson 2017]; 2-([5-chloro-2-[2-methoxy-4-(1-methylpiperidin-4-yl)anilino]pyrimidin-4-yl]amino)-N-methylbenzene-1-sulfonamide [Hawkinson 2017]; 2-([5-chloro-2-[2-methoxy-4-(4-methylpiperazin-1-yl)anilino]pyrimidin-4-yl]amino)-N-methylbenzene-1-sulfonamide [Hawkinson 2017]; 2-([5-chloro-2-[2-methoxy-4-(morpholin-4-yl)anilino]pyrimidin-4-yl]amino)-N-methylbenzamide [Hawkinson 2017]; 2-([5-chloro-2-[4-(piperazin-1-yl)anilino]pyrimidin-4-yl]amino)-N-methylbenzamide [Hawkinson 2017]; 2-fluoro-6-([2-[(5-methoxy-1-[[4-(propan-2-yl)piperazin-1-yl]acetyl]-2,3-dihydro-1H-indol-6-yl)amino]-7H-pyrrolo[2,3-d]pyrimidin-4-yl]amino)benzamide [Hawkinson 2017]
Inhibitors (-) in Homo sapiens: 2-fluoro-6-[(2-[2-methoxy-4-[4-(propan-2-yl)piperazin-1-yl]anilino]-7H-pyrrolo[2,3-d]pyrimidin-4-yl)amino]benzoic acid [Hawkinson 2017]; 2-[(2-[4-chloro-2-methoxy-5-[(1-propylpiperidin-4-yl)oxy]anilino]-7H-pyrrolo[2,3-d]pyrimidin-4-yl)amino]-6-fluorobenzamide [Hawkinson 2017]; 2-[(2-[5-[(N,N-dimethylglycyl)(methyl)amino]-2-methoxy-4-methylanilino]-7H-pyrrolo[2,3-d]pyrimidin-4-yl)amino]-6-fluorobenzamide [Hawkinson 2017]; 2-[(2-[5-[(N,N-dimethylglycyl)amino]-2-methoxy-4-methylanilino]-7H-pyrrolo[2,3-d]pyrimidin-4-yl)amino]-6-fluorobenzamide [Hawkinson 2017]; 2-[(2-[[1-(N,N-dimethylglycyl)-5-methoxy-2,3-dihydro-1H-indol-6-yl]amino]-7H-pyrrolo[2,3-d]pyrimidin-4-yl)amino]-6-fluoro-N-methylbenzamide [Hawkinson 2017]; 3-[(2-[[1-(N,N-dimethylglycyl)-6-methoxy-1,2,3,4-tetrahydroquinolin-7-yl]amino]-7H-pyrrolo[2,3-d]pyrimidin-4-yl)amino]-N-methylpyridine-2-carboxamide [Hawkinson 2017]; 3-[(2-[[1-(N,N-dimethylglycyl)-6-methoxy-1,2,3,4-tetrahydroquinolin-7-yl]amino]-7H-pyrrolo[2,3-d]pyrimidin-4-yl)amino]thiophene-2-carboxamide [Hawkinson 2017]; 3-[(2-[[1-(N,N-dimethylglycyl)-6-methoxy-4,4-dimethyl-1,2,3,4-tetrahydroquinolin-7-yl]amino]-7H-pyrrolo[2,3-d]pyrimidin-4-yl)amino]thiophene-2-carboxamide [Hawkinson 2017]; 4-fluoro-2-([2-[2-methoxy-4-(1-propylpiperidin-3-yl)anilino]-7H-pyrrolo[2,3-d]pyrimidin-4-yl]amino)benzamide [Hawkinson 2017]; 4-fluoro-2-([2-[2-methoxy-4-(1-propylpiperidin-4-yl)anilino]-7H-pyrrolo[2,3-d]pyrimidin-4-yl]amino)benzamide [Hawkinson 2017]; 5-chloro-N2-[2-methoxy-4-[4-(4-methylpiperazin-1-yl)piperidin-1-yl]phenyl]-N4-[2-(propane-2-sulfonyl)phenyl]pyrimidine-2,4-diamine [Hawkinson 2017]; 5-chloro-N2-[4-[4-(dimethylamino)piperidin-1-yl]-2-methoxyphenyl]-N4-[2-(dimethylphosphoryl)phenyl]pyrimidine-2,4-diamine [Hawkinson 2017]; 5-chloro-N2-[5-methyl-4-(piperidin-4-yl)-2-[(propan-2-yl)oxy]phenyl]-N4-[2-(propane-2-sulfonyl)phenyl]pyrimidine-2,4-diamine [Hawkinson 2017]; 5-chloro-N4-[2-(dimethylphosphoryl)phenyl]-N2-[2-methoxy-4-[4-(4-methylpiperazin-1-yl)piperidin-1-yl]phenyl]pyrimidine-2,4-diamine [Hawkinson 2017]; 5-fluoro-2-[(2-[2-methoxy-4-[4-(propan-2-yl)piperazin-1-yl]anilino]-7H-pyrrolo[2,3-d]pyrimidin-4-yl)amino]benzamide [Hawkinson 2017]; N-tert-butyl-3-([5-methyl-2-[4-(4-methylpiperazin-1-yl)anilino]pyrimidin-4-yl]amino)benzene-1-sulfonamide [Hawkinson 2017]; N-[(2R)-2,3-dihydroxypropyl]-5-fluoro-2-[(2-[2-methoxy-4-[4-(propan-2-yl)piperazin-1-yl]anilino]-7H-pyrrolo[2,3-d]pyrimidin-4-yl)amino]benzamide [Hawkinson 2017]
Inhibitors (-) in Homo sapiens: N-[2-([5-chloro-2-[2-methoxy-4-(morpholin-4-yl)anilino]pyrimidin-4-yl]amino)phenyl]methanesulfonamide [Hawkinson 2017]; N-[2-([5-fluoro-2-[2-methoxy-4-(morpholin-4-yl)anilino]pyrimidin-4-yl]amino)phenyl]methanesulfonamide [Hawkinson 2017]; N-[3-([2-[4-(4-acetylpiperazin-1-yl)-2-methoxyanilino]-5-(trifluoromethyl)pyrimidin-4-yl]amino)phenyl]prop-2-enamide [Hawkinson 2017]; N-[4-(4-aminopiperidin-1-yl)-2-methoxyphenyl]-5-chloro-4-(1H-indol-3-yl)pyrimidin-2-amine [Hawkinson 2017]; N2-[2-methoxy-4-[4-(4-methylpiperazin-1-yl)piperidin-1-yl]phenyl]-N4-[2-(propane-2-sulfonyl)phenyl]-1,3,5-triazine-2,4-diamine [Hawkinson 2017]; N2-[2-methoxy-4-[4-(propan-2-yl)piperazin-1-yl]phenyl]-N4-(quinolin-5-yl)-7H-pyrrolo[2,3-d]pyrimidine-2,4-diamine [Hawkinson 2017]; AZD-6738 (ATR inhibition sensitizes cancer cells to ionizing radiation and chemotherapeutics agents (cisplatin, carboplatin, gemcitabine and bendamustine)) [Rozpedek 2019]; Caffeine (ATM/ATR inhibition sensitizes cancer cells to ionizing radiation, nonspecific inhibitor for ATM and ATR; ATM/ATR inhibition sensitizes cancer cells to ionizing radiation, nonspecific inhibitor for ATM and ATR) [Rozpedek 2019]; CP466722 (enzyme (ATM) inhibition sensitizes cancer cells to ionizing radiation, evokes defects in cell cycle checkpoints) [Rozpedek 2019]; ETP-46464 (ATR inhibition, sensitizes cancer cells to ionizing radiation and chemotherapeutics agents non-specific inhibitor for ATR) [Rozpedek 2019]; GSK2606414 (PERK inhibition. Inhibition of PERKdependent, pro-adaptive unfolded protein response signaling pathway) [Rozpedek 2019]; GSK2656157 (PERK inhibition. Inhibition of PERKdependent, pro-adaptive unfolded protein response signaling pathway) [Rozpedek 2019]; KU-55933 (enzyme (ATM) inhibition sensitizes cancer cells to ionizing radiation and DNA DSBs inducing chemotherapeutics agents) [Rozpedek 2019]; KU-59403 (enzyme (ATM) inhibition significant chemosensitization and radiosensitization) [Rozpedek 2019]; KU-60019 (enzyme (ATM) inhibition sensitizes cancer cells to ionizing radiation) [Rozpedek 2019]; LY294002 (enzyme (ATM) inhibition sensitizes cancer cells to ionizing radiation, non-specific inhibitor for ATM) [Rozpedek 2019]; NU6027 (ATR inhibition, sensitizes cancer cells to ionizing radiation and chemotherapeutics agents non-specific inhibitor for ATR) [Rozpedek 2019]; NVP-BEZ235 (ATR inhibition, sensitizes cancer cells to ionizing radiation and chemotherapeutics agents non-specific inhibitor for ATR) [Rozpedek 2019]
Inhibitors (-) in Homo sapiens: Torin 2 (ATR inhibition, sensitizes cancer cells to ionizing radiation and chemotherapeutics agents non-specific inhibitor for ATR) [Rozpedek 2019]; VE-821 (ATR inhibition, sensitizes cancer cells to ionizing radiation and chemotherapeutics agents, blocks activation of Chk1-dependent signaling pathway, enhances DNA damage in combination with cisplatin, arrests cell cycle in G2/M phase) [Rozpedek 2019]; VE-822 (ATR inhibition sensitizes cancer cells to ionizing radiation and chemotherapeutics agents (cisplatin, oxaliplatin, gemcitabine, etoposide and SN38, the active metabolite of irinotecan)) [Rozpedek 2019]; Wortmannin (enzyme (ATM) inhibition sensitizes cancer cells to ionizing radiation) [Rozpedek 2019]; PF-3758309 [Su 2020]

References:
[Conus 2002] Conus, N.M.; Hannan, K.M.; Cristiano, B.E.; Hemmings, B.A.; Pearson, R.B. Direct identification of tyrosine 474 as a regulatory phosphorylation site for the Akt protein kinase (2002), J. Biol. Chem., 277, 38021-38028.
[Kobayashi 1999a] Kobayashi, T.; Cohen, P. Activation of serum- and glucocorticoid-regulated protein kinase by agonists that activate phosphatidylinositide 3-kinase is mediated by 3-phosphoinositide-dependent protein kinase-1 (PDK1) and PDK2 (1999), Biochem. J., 339, 319-328.
[Kobayashi 1999b] Kobayashi, T.; Deak, M.; Morrice, N.; Cohen, P. Characterization of the structure and regulation of two novel isoforms of serum- and glucocorticoid-induced protein kinase (1999), Biochem. J., 344, 189-197.
[Alessi 1996] Alessi, D.R.; Andjelkovic, M.; Caudwell, B.; Cron, P.; Morrice, N.; Cohen, P.; Hemmings, B.A. Mechanism of activation of protein kinase B by insulin and IGF-1 (1996), EMBO J., 15, 6541-6551.
[Masure 1999] Masure, S.; Haefner, B.; Wesselink, J.J.; Hoefnagel, E.; Mortier, E.; Verhasselt, P.; Tuytelaars, A.; Gordon, R.; Richardson, A. Molecular cloning, expression and characterization of the human serine/threonine kinase Akt-3 (1999), Eur. J. Biochem., 265, 353-360.
[Brown 1999] Brown, A.L.; Lee, C.H.; Schwarz, J.K.; Mitiku, N.; Piwnica-Worms, H.; Chung, J.H. A human Cds1-related kinase that functions downstream of ATM protein in the cellular response to DNA damage (1999), Proc. Natl. Acad. Sci. USA, 96, 3745-3750.
[Matsuoka 1998] Matsuoka, S.; Huang, M.; Elledge, S.J. Linkage of ATM to cell cycle regulation by the Chk2 protein kinase (1998), Science, 282, 1893-1897.
[Stapleton 1996] Stapleton, D.; Mitchelhill, K.I.; Gao, G.; Widmer, J.; Michell, B.J.; Teh, T.; House, C.M.; Fernandez, C.S.; Cox, T.; Witters, L.A.; Kemp, B.E. Mammalian AMP-activated protein kinase subfamily (1996), J. Biol. Chem., 271, 611-614.
[Beri 1994] Beri, R.K.; Marley, A.E.; See, C.G.; Sopwith, W.F.; Aguan, K.; Carling, D.; Scott, J.; Carey, F. Molecular cloning, expression and chromosomal localisation of human AMP-activated protein kinase (1994), FEBS Lett., 356, 117-121.
[Fish 1995] Fish, K.J.; Cegielska, A.; Getman, M.E.; Landes, G.M.; Virshup, D.M. Isolation and characterization of human casein kinase I epsilon (CKI), a novel member of the CKI gene family (1995), J. Biol. Chem., 270, 14875-14883.
[Aoki 2004] Aoki, M.; Yokota, T.; Sugiura, I.; Sasaki, C.; Hasegawa, T.; Okumura, C.; Ishiguro, K.; Kohno, T.; Sugio, S.; Matsuzaki, T. Structural insight into nucleotide recognition in tau-protein kinase I/glycogen synthase kinase 3 beta (2004), Acta Crystallogr. Sect. D, 60, 439-446.
[Bain 2003] Bain, J.; McLauchlan, H.; Elliott, M.; Cohen, P. The specificities of protein kinase inhibitors: an update (2003), Biochem. J., 371, 199-204.
[Biondi 2003] Biondi, R.M.; Nebreda, A.R. Signalling specificity of Ser/Thr protein kinases through docking-site-mediated interactions (2003), Biochem. J., 372, 1-13.
[Mottet 2005] Mottet, D.; Ruys, S.P.; Demazy, C.; Raes, M.; Michiels, C. Role for casein kinase 2 in the regulation of HIF-1 activity (2005), Int. J. Cancer, 117, 764-774.
[Mukai 2003] Mukai, H. The structure and function of PKN, a protein kinase having a catalytic domain homologous to that of PKC (2003), J. Biochem., 133, 17-27.
[Cho 2003] Cho, J.H.; Johnson, G.V. Glycogen synthase kinase 3beta phosphorylates tau at both primed and unprimed sites. Differential impact on microtubule binding (2003), J. Biol. Chem., 278, 187-193.
[Tamaskovic 2003] Tamaskovic, R.; Bichsel, S.J.; Rogniaux, H.; Stegert, M.R.; Hemmings, B.A. Mechanism of Ca2+-mediated regulation of NDR protein kinase through autophosphorylation and phosphorylation by an upstream kinase (2003), J. Biol. Chem., 278, 6710-6718.
[Hernandez 2004] Hernandez, F.; Perez, M.; Lucas, J.J.; Mata, A.M.; Bhat, R.; Avila, J. Glycogen synthase kinase-3 plays a crucial role in tau exon 10 splicing and intranuclear distribution of SC35. Implications for Alzheimer's disease (2004), J. Biol. Chem., 279, 3801-3806.
[Cho 2004] Cho, J.H.; Johnson, G.V. Glycogen synthase kinase 3 beta induces caspase-cleaved tau aggregation in situ (2004), J. Biol. Chem., 279, 54716-54723.
[Stoothoff 2005] Stoothoff, W.H.; Cho, J.H.; McDonald, R.P.; Johnson, G.V. FRAT-2 preferentially increases glycogen synthase kinase 3 beta-mediated phosphorylation of primed sites, which results in enhanced tau phosphorylation (2005), J. Biol. Chem., 280, 270-276.
[Kenyon 2003] Kenyon, T.K.; Homan, E.; Storlie, J.; Ikoma, M.; Grose, C. Comparison of varicella-zoster virus ORF47 protein kinase and casein kinase II and their substrates (2003), J. Med. Virol., 70 Suppl 1, S95-102.
[Zhang 2006] Zhang, Y.; Li, H.L.; Wang, D.L.; Liu, S.J.; Wang, J.Z. A transitory activation of protein kinase-A induces a sustained tau hyperphosphorylation at multiple sites in N2a cells-imply a new mechanism in Alzheimer pathology (2006), J. Neural Transm., 2, 1-11.
[Auer 2005] Auer, A.; von Blume, J.; Sturany, S.; von Wichert, G.; Van Lint, J.; Vandenheede, J.; Adler, G.; Seufferlein, T. Role of the regulatory domain of protein kinase D2 in phorbol ester binding, catalytic activity, and nucleocytoplasmic shuttling (2005), Mol. Biol. Cell, 16, 4375-4385.
[Ahn 2006] Ahn, B.H.; Min, G.; Bae, Y.S.; Min do, S. Phospholipase D is activated and phosphorylated by casein kinase-II in human U87 astroglioma cells (2006), Exp. Mol. Med., 38, 55-62.
[Pagano 2006] Pagano, M.A.; Cesaro, L.; Meggio, F.; Pinna, L.A. Protein kinase CK2: a newcomer in the druggable kinome (2006), Biochem. Soc. Trans., 34, 1303-1306.
[Yan 2007] Yan, Y.; Nguyen, H.; Dalmasso, G.; Sitaraman, S.V.; Merlin, D. Cloning and characterization of a new intestinal inflammation-associated colonic epithelial Ste20-related protein kinase isoform (2007), Biochim. Biophys. Acta, 1769, 106-116.
[Duncan 2008] Duncan, J.S.; Litchfield, D.W. Too much of a good thing: The role of protein kinase CK2 in tumorigenesis and prospects for therapeutic inhibition of CK2 (2008), Biochim. Biophys. Acta, 1784, 33-47.
[Haraga 2006] Haraga, A.; Miller, S.I. A Salmonella type III secretion effector interacts with the mammalian serine/threonine protein kinase PKN1 (2006), Cell. Microbiol., 8, 837-846.
[Kotliarova 2008] Kotliarova, S.; Pastorino, S.; Kovell, L.C.; Kotliarov, Y.; Song, H.; Zhang, W.; Bailey, R.; Maric, D.; Zenklusen, J.C.; Lee, J.; Fine, H.A. Glycogen synthase kinase-3 inhibition induces glioma cell death through c-MYC, nuclear factor-kappaB, and glucose regulation (2008), Cancer Res., 68, 6643-6651.
[Mills 2008] Mills, S.J.; Vandeput, F.; Trusselle, M.N.; Safrany, S.T.; Erneux, C.; Potter, B.V. Benzene polyphosphates as tools for cell signalling: inhibition of inositol 1,4,5-trisphosphate 5-phosphatase and interaction with the pH domain of protein kinase Balpha (2008), ChemBioChem, 9, 1757-1766.
[Cozzone 2008] Cozzone, D.; Froejdoe, S.; Disse, E.; Debard, C.; Laville, M.; Pirola, L.; Vidal, H. Isoform-specific defects of insulin stimulation of Akt/protein kinase B (PKB) in skeletal muscle cells from type 2 diabetic patients (2008), Diabetologia, 51, 512-521.
[Oh 2008] Oh, Y.; Herbst, R.S.; Burris, H.; Cleverly, A.; Musib, L.; Lahn, M.; Bepler, G. Enzastaurin, an oral serine/threonine kinase inhibitor, as second- or third-line therapy of non-small-cell lung cancer (2008), J. Clin. Oncol., 26, 1135-1141.
[Ragan 2008] Ragan, T.J.; Ross, D.B.; Keshwani, M.M.; Harris, T.K. Expression, purification, and characterization of a structurally disordered and functional C-terminal autoinhibitory domain (AID) of the 70 kDa 40S ribosomal protein S6 kinase-1 (S6K1) (2008), Protein Expr. Purif., 57, 271-279.
[Chen 2008] Chen, H.; Van Duyne, R.; Zhang, N.; Kashanchi, F.; Zeng, C. A novel binding pocket of cyclin-dependent kinase 2 (2008), Proteins, 74, 122-132.
[Swords 2010] Swords, R.; Mahalingam, D.; ODwyer, M.; Santocanale, C.; Kelly, K.; Carew, J.; Giles, F. Cdc7 kinase - a new target for drug development (2010), Eur. J. Cancer, 46, 33-40.
[Anand 2009] Anand, V.S.; Reichling, L.J.; Lipinski, K.; Stochaj, W.; Duan, W.; Kelleher, K.; Pungaliya, P.; Brown, E.L.; Reinhart, P.H.; Somberg, R.; Hirst, W.D.; Riddle, S.M.; Braithwaite, S.P. Investigation of leucine-rich repeat kinase 2: enzymological properties and novel assays (2009), FEBS J., 276, 466-478.
[Aliagas-Martin 2009] Aliagas-Martin, I.; Burdick, D.; Corson, L.; Dotson, J.; Drummond, J.; Fields, C.; Huang, O.W.; Hunsaker, T.; Kleinheinz, T.; Krueger, E.; Liang, J.; Moffat, J.; Phillips, G.; Pulk, R.; Rawson, T.E.; Ultsch, M.; Walker, L.; Wiesmann, C.; Zhang, B.; Zhu, B.Y.; Cochran, A.G. A class of 2,4-bisanilinopyrimidine Aurora A inhibitors with unusually high selectivity against Aurora B (2009), J. Med. Chem., 52, 3300-3307.
[Eiseler 2009] Eiseler, T.; Doeppler, H.; Yan, I.K.; Kitatani, K.; Mizuno, K.; Storz, P. Protein kinase D1 regulates cofilin-mediated F-actin reorganization and cell motility via slingshot (2009), Nat. Cell Biol., 11, 545-556.
[Cheong 2011] Cheong, J.; Virshup, D. Casein kinase 1: complexity in the family (2011), Int. J. Biochem. Cell Biol., 43, 465-469.
[Lin C.; Tsai S.C.; Tseng M.T.; Peng S.F.; Kuo S.C.; Lin M.W.; Hsu Y.M.; Lee M.R.; Amagaya S.; Huang W.W.; Wu T.S.; Yang J.S. 2013] Lin C.; Tsai S.C.; Tseng M.T.; Peng S.F.; Kuo S.C.; Lin M.W.; Hsu Y.M.; Lee M.R.; Amagaya S.; Huang W.W.; Wu T.S.; Yang J.S. AKT serine/threonine protein kinase modulates baicalin-triggered autophagy in human bladder cancer T24 cells (2013), Int. J. Oncol., 42, 993-1000.
[Calamaras 2012] Calamaras, T.; Lee, C.; Lan, F.; Ido, Y.; Siwik, D.; Colucci, W. Post-translational modification of serine/threonine kinase LKB1 via adduction of the reactive lipid species 4-hydroxy-trans-2-nonenal (HNE) at lysine residue 97 directly inhibits kinase activity (2012), J. Biol. Chem., 287, 42400-42406.
[Asano 2011] Asano, J.; Nakano, A.; Oda, A.; Amou, H.; Hiasa, M.; Takeuchi, K.; Miki, H.; Nakamura, S.; Harada, T.; Fujii, S.; Kagawa, K.; Endo, I.; Yata, K.; Sakai, A.; Ozaki, S.; Matsumoto, T.; Abe, M. The serine/threonine kinase Pim-2 is a novel anti-apoptotic mediator in myeloma cells (2011), Leukemia, 25, 1182-1188.
[Matheny 2016] Matheny, R.W.; Geddis, A.V.; Abdalla, M.N.; Leandry, L.A. Phosphatidylinositol 3-kinase p110alpha mediates phosphorylation of AMP-activated protein kinase in myoblasts (2016), Biochem. Biophys. Res. Commun., 469, 1117-1122.
[Watson 2016] Watson, L.J.; Alexander, K.M.; Mohan, M.L.; Bowman, A.L.; Mangmool, S.; Xiao, K.; Naga Prasad, S.V.; Rockman, H.A. Phosphorylation of Src by phosphoinositide 3-kinase regulates beta-adrenergic receptor-mediated EGFR transactivation (2016), Cell. Signal., 28, 1580-1592.
[Somoza 2015] Somoza, J.R.; Koditek, D.; Villasenor, A.G.; Novikov, N.; Wong, M.H.; Liclican, A.; Xing, W.; Lagpacan, L.; Wang, R.; Schultz, B.E.; Papalia, G.A.; Samuel, D.; Lad, L.; McGrath, M.E. Structural, biochemical, and biophysical characterization of idelalisib binding to phosphoinositide 3-kinase delta (2015), J. Biol. Chem., 290, 8439-8446.
[Mohl 2016a] Mohl, B.; Roy, P. Cellular casein kinase 2 and protein phosphatase 2A modulate replication site assembly of bluetongue virus (2016), J. Biol. Chem., 291, 14566-14574.
[Thomas 2013] Thomas, D.; Powell, J.A.; Green, B.D.; Barry, E.F.; Ma, Y.; Woodcock, J.; Fitter, S.; Zannettino, A.C.; Pitson, S.M.; Hughes, T.P.; Lopez, A.F.; Shepherd, P.R.; Wei, A.H.; Ekert, P.G.; Guthridge, M.A. Protein kinase activity of phosphoinositide 3-kinase regulates cytokine-dependent cell survival (2013), PLoS Biol., 11, e1001515.
[Enerbaeck 2015b] Enerbaeck, S. Casein kinase 2 - a kinase that inhibits brown fat formation (2015), Cell Metab., 22, 958-959 .
[Fukasawa 2015b] Fukasawa, T.; Enomoto, A.; Miyagawa, K. Serine-threonine kinase 38 regulates CDC25A stability and the DNA damage-induced G2/M checkpoint (2015), Cell. Signal., 27, 1569-1575 .
[Mohl 2016b] Mohl, B.; Roy, P. Cellular casein kinase 2 and protein phosphatase 2A modulate replication site assembly of bluetongue virus (2016), J. Biol. Chem., 291, 14566-14574 .
[Greer 2014b] Greer, Y.; Westlake, C.; Gao, B.; Bharti, K.; Shiba, Y.; Xavier, C.; Pazour, G.; Yang, Y.; Rubin, J. Casein kinase 1delta functions at the centrosome and Golgi to promote ciliogenesis (2014), Mol. Biol. Cell, 25, 1629-1640 .
[Herhaus 2015b] Herhaus, L.; Perez-Oliva, A.; Cozza, G.; Gourlay, R.; Weidlich, S.; Campbell, D.; Pinna, L.; Sapkota, G. Casein kinase 2 (CK2) phosphorylates the deubiquitylase OTUB1 at Ser16 to trigger its nuclear localization (2015), Sci. Signal., 8, ra35.
[Karthikeyan 2017] Karthikeyan, C.; Jharia, P.; Waiker, D.; Nusbaum, A.; Amawi, H.; Kirwen, E.; Christman, R.; Arudra, S.; Meijer, L.; Tiwari, A.; Trivedi, P. N-(1H-Pyrazol-3-yl)quinazolin-4-amines as a novel class of casein kinase 1delta/epsion inhibitors synthesis, biological evaluation and molecular modeling studies (2017), Bioorg. Med. Chem. Lett., 27, 2663-2667 .
[Hawkinson 2017] Hawkinson, J.; Sinville, R.; Mudaliar, D.; Shetty, J.; Ward, T.; Herr, J.; Georg, G. Potent pyrimidine and pyrrolopyrimidine inhibitors of testis-specific serine/threonine kinase 2 (TSSK2) (2017), ChemMedChem, 12, 1857-1865 .
[Rozpedek 2019] Rozpedek, W.; Pytel, D.; Nowak-Zdunczyk, A.; Lewko, D.; Wojtczak, R.; Diehl, J.; Majsterek, I. Breaking the DNA damage response via serine/threonine kinase inhibitors to improve cancer treatment (2019), Curr. Med. Chem., 26, 1425-1445 .
[Su 2020] Su, Y.; Song, P.; Wang, H.; Hu, B.; Wang, J.; Cheng, M. Precise design of highly isoform-selective p21-activated kinase 4 inhibitors computational insights into the selectivity mechanism through molecular dynamics simulation and binding free energy calculation (2020), J. Biomol. Struct. Dyn., 38, 3825-3837 .
[Dick 2020] Dick, S.; Federico, S.; Hughes, S.; Pye, V.; OReilly, N.; Cherepanov, P. Structural basis for the activation and target site specificity of CDC7 kinase (2020), Structure, 28, 954-962.e4 .